# Metabolic pathways (part 27 of 40)
KEGG reference pathway map01100

Further reactions:
- Reaction R06298: Geranylgeranyl diphosphate <=> Copalyl diphosphate [EC 5.5.1.12]. Catalysed by abietadiene/neoabietadiene/copalyl diphosphate synthase (AG22, K12927); levopimaradiene/copalyl diphosphate synthase (TPS-LAS, LPS, K14041); isopimara-7,15-diene synthase /copalyl diphosphate synthase (TPS-ISO, K14042); miltiradiene synthase / copalyl diphosphate synthase (MDS, K18113); phyllocladan-16alpha-ol/copalyl diphosphate synthase (DC1, K20514).
- Copalyl diphosphate <=> (-)-Abietadiene. Reaction R06301: Copalyl diphosphate <=> (-)-Abietadiene + Diphosphate [EC 4.2.3.18]. Catalysed by abietadiene/neoabietadiene/copalyl diphosphate synthase (AG22, K12927).
- (-)-Abietadiene <=> Abietinol. Reaction R06351: (-)-Abietadiene + [Reduced NADPH---hemoprotein reductase] + Oxygen <=> Abietinol + [Oxidized NADPH---hemoprotein reductase] + H2O [EC 1.14.14.144]. Enzyme: abieta-7,13-diene hydroxylase.
- Abietinol <=> Abietal. Reaction R06354: Abietinol + [Reduced NADPH---hemoprotein reductase] + Oxygen <=> Abietal + [Oxidized NADPH---hemoprotein reductase] + 2 H2O [EC 1.14.14.145]. Catalysed by abieta-7,13-dien-18-ol hydroxylase (CYP720B, PTAO, K14040).
- Abietal <=> Abietate. Reaction R06357: Abietal + H2O + NAD+ <=> Abietate + NADH + 2 H+ [EC 1.2.1.74]. Enzyme: abieta-7,13-dien-18-al dehydrogenase.
- Geranylgeranyl diphosphate <=> Taxa-4(5),11(12)-diene. Reaction R06305: Geranylgeranyl diphosphate <=> Taxa-4(5),11(12)-diene + Diphosphate [EC 4.2.3.17]. Catalysed by taxadiene synthase (TDC1, K12921).
- Taxa-4(5),11(12)-diene <=> Taxa-4(20),11(12)-dien-5alpha-ol. Reaction R06306: Taxa-4(5),11(12)-diene + [Reduced NADPH---hemoprotein reductase] + Oxygen <=> Taxa-4(20),11(12)-dien-5alpha-ol + [Oxidized NADPH---hemoprotein reductase] + H2O [EC 1.14.14.176]. Catalysed by taxadiene 5alpha-hydroxylase (K14039).
- Taxa-4(20),11(12)-dien-5alpha-ol <=> Taxa-4(20),11(12)-dien-5alpha-yl acetate. Reaction R06307: Taxa-4(20),11(12)-dien-5alpha-ol + Acetyl-CoA <=> Taxa-4(20),11(12)-dien-5alpha-yl acetate + CoA [EC 2.3.1.162]. Catalysed by taxadien-5alpha-ol O-acetyltransferase (TAT, K12923).
- Cob(II)yrinate a,c diamide <=> Cob(I)yrinate a,c diamide. Reaction R05218: 2 Cob(II)yrinate a,c diamide + Reduced FMN <=> 2 Cob(I)yrinate a,c diamide + FMN + 2 H+ [EC 1.16.8.-]. Catalysed by cob(II)yrinic acid a,c-diamide reductase (cobR, K13786).
- Cob(I)yrinate a,c diamide <=> Adenosyl cobyrinate a,c diamide. Reaction R05220: Cob(I)yrinate a,c diamide + ATP <=> Adenosyl cobyrinate a,c diamide + Triphosphate [EC 2.5.1.17]. Catalysed by cob(I)alamin adenosyltransferase (MMAB, pduO, K00798); cob(I)alamin adenosyltransferase (cobA, btuR, K19221).
- Phytyl diphosphate <=> Geranylgeranyl diphosphate. Reaction R02063: Geranylgeranyl diphosphate + 3 H+ + 3 NADPH <=> Phytyl diphosphate + 3 NADP+ [EC 1.3.1.83]. Catalysed by geranylgeranyl diphosphate/geranylgeranyl-bacteriochlorophyllide a reductase (chlP, bchP, K10960).
- alpha-Tocopherol <=> beta-Tocopherol. Reaction R07508: beta-Tocopherol <=> alpha-Tocopherol.
- Aminoimidazole ribotide <=> 5-Hydroxybenzimidazole. Reaction R11919: Aminoimidazole ribotide + S-Adenosyl-L-methionine + Reduced acceptor <=> 5-Hydroxybenzimidazole + 5'-Deoxyadenosine + L-Methionine + Formate + Ammonia + Orthophosphate + Acceptor [EC 4.1.99.23]. Catalysed by 5-hydroxybenzimidazole synthase (bzaA_B, K22465).
- 5-Hydroxybenzimidazole <=> 5-Methoxybenzimidazole. Reaction R12854: S-Adenosyl-L-methionine + 5-Hydroxybenzimidazole <=> S-Adenosyl-L-homocysteine + 5-Methoxybenzimidazole [EC 2.1.1.405, 2.1.1.-]. Catalysed by 5-hydroxybenzimidazole ribotide O-methyltransferase (bzaC, K25497).
- Reaction R12855: 5-Methoxybenzimidazole <=> 5-Methoxy-6-methylbenzimidazole. Catalysed by 5-methoxybenzimidazole methyltransferase (bzaD, K25498).
- Reaction R12856: 5-Methoxy-6-methylbenzimidazole <=> Dimethylbenzimidazole. Catalysed by 5-methoxy-6-methylbenzimidazole methyltransferase (bzaE, K25499).
- 1-(5'-Phosphoribosyl)-5-amino-4-imidazolecarboxamide <=> 5-Amino-4-imidazolecarboxyamide. Reaction R04378: 1-(5'-Phosphoribosyl)-5-amino-4-imidazolecarboxamide + Diphosphate <=> 5-Amino-4-imidazolecarboxyamide + 5-Phospho-alpha-D-ribose 1-diphosphate [EC 2.4.2.7]. Catalysed by adenine phosphoribosyltransferase (APRT, apt, K00759).
- IMP <=> Inosine. Reaction R01131: ATP + Inosine <=> ADP + IMP [EC 2.7.1.73]. Catalysed by inosine kinase (gsk, K00892); nucleoside kinase (K22026).
- Inosine <=> Hypoxanthine. Reaction R01770: Inosine + H2O <=> Hypoxanthine + D-Ribose [EC 3.2.2.1, 3.2.2.2]. Catalysed by purine nucleosidase (K01239); inosine/uridine nucleosidase (inuH, K25589).
- Hypoxanthine <=> Adenine. Reaction R01244: Adenine + H2O <=> Hypoxanthine + Ammonia [EC 3.5.4.2]. Catalysed by adenine deaminase (ade, K01486); adenine deaminase (ade, K21053).
- Hypoxanthine <=> Deoxyinosine. Reaction R02748: Deoxyinosine + Orthophosphate <=> Hypoxanthine + 2-Deoxy-D-ribose 1-phosphate [EC 2.4.2.1, 2.4.2.4]. Catalysed by purine-nucleoside phosphorylase (punA, PNP, K03783); purine-nucleoside phosphorylase (deoD, K03784).
- IMP <=> Hypoxanthine. Reaction R01132: IMP + Diphosphate <=> Hypoxanthine + 5-Phospho-alpha-D-ribose 1-diphosphate [EC 2.4.2.8]. Catalysed by hypoxanthine phosphoribosyltransferase (hprT, hpt, K00760); bifunctional protein TilS/HprT (tilS-hprT, K15780); hypoxanthine phosphoribosyltransferase (HPT1, K19836).
- IMP <=> GMP. Reaction R01134: IMP + Ammonia + NADP+ <=> GMP + NADPH + H+ [EC 1.7.1.7]. Catalysed by GMP reductase (guaC, GMPR, K00364); GMP reductase (guaB1, K26110).
- all-trans-Neurosporene <=> Chloroxanthin. Reaction R07532: all-trans-Neurosporene + H2O <=> Chloroxanthin [EC 4.2.1.131]. Catalysed by carotenoid 1,2-hydratase (crtC, K09844).
- Chloroxanthin <=> 3,4-Dihydrospheroidene. Reaction R07533: Chloroxanthin + S-Adenosyl-L-methionine <=> 3,4-Dihydrospheroidene + S-Adenosyl-L-homocysteine [EC 2.1.1.210]. Catalysed by demethylspheroidene O-methyltransferase (crtF, K09846).
- Reaction R07534: Chloroxanthin <=> Demethylspheroidene [EC 1.3.99.27]. Catalysed by 1-hydroxycarotenoid 3,4-desaturase (crtD, K09845).
- Demethylspheroidene <=> Spheroidene. Reaction R07535: Demethylspheroidene + S-Adenosyl-L-methionine <=> Spheroidene + S-Adenosyl-L-homocysteine [EC 2.1.1.210]. Catalysed by demethylspheroidene O-methyltransferase (crtF, K09846).
- Spheroidene <=> Hydroxyspheroidene. Reaction R07536: Spheroidene + H2O <=> Hydroxyspheroidene [EC 4.2.1.131]. Catalysed by carotenoid 1,2-hydratase (crtC, K09844).
- Hydroxyspheroidene <=> Hydroxyspheroidenone. Reaction R07538: Hydroxyspheroidene + 2 Oxygen + 4 Reduced ferredoxin + 4 H+ <=> Hydroxyspheroidenone + 3 H2O + 4 Oxidized ferredoxin [EC 1.14.15.9]. Catalysed by spheroidene monooxygenase (crtA, K09847).
- Spheroidene <=> Spheroidenone. Reaction R07537: Spheroidene + 2 Oxygen + 4 Reduced ferredoxin + 4 H+ <=> Spheroidenone + 3 H2O + 4 Oxidized ferredoxin [EC 1.14.15.9]. Catalysed by spheroidene monooxygenase (crtA, K09847).
- Spheroidenone <=> Hydroxyspheroidenone. Reaction R07539: Spheroidenone + H2O <=> Hydroxyspheroidenone [EC 4.2.1.131]. Catalysed by carotenoid 1,2-hydratase (crtC, K09844).
- Dimethylallyl diphosphate <=> tRNA containing 6-isopentenyladenosine. Reaction R01122: Dimethylallyl diphosphate + tRNA adenine <=> Diphosphate + tRNA containing 6-isopentenyladenosine [EC 2.5.1.75]. Catalysed by tRNA dimethylallyltransferase (miaA, TRIT1, K00791).
- Dimethylallyl diphosphate <=> Isopentenyladenosine-5'-triphosphate. Reaction R08051: Dimethylallyl diphosphate + ATP <=> Isopentenyladenosine-5'-triphosphate + Diphosphate [EC 2.5.1.112]. Catalysed by adenylate dimethylallyltransferase (cytokinin synthase) (IPT, K10760).
- Isopentenyladenosine-5'-triphosphate <=> trans-Zeatin riboside triphosphate. Reaction R08053: Isopentenyladenosine-5'-triphosphate + [Reduced NADPH---hemoprotein reductase] + Oxygen <=> trans-Zeatin riboside triphosphate + [Oxidized NADPH---hemoprotein reductase] + H2O. Catalysed by cytokinin trans-hydroxylase (CYP735A, K10717).
- 3-Methyl-2-oxobutanoic acid <=> L-Valine. Reaction R01215: L-Valine + Pyruvate <=> 3-Methyl-2-oxobutanoic acid + L-Alanine [EC 2.6.1.66]. Catalysed by valine--pyruvate aminotransferase (avtA, K00835); alanine-synthesizing transaminase (alaA, K14260).
- L-Valine <=> N-Hydroxy-L-valine. Reaction R10031: L-Valine + Oxygen + [Reduced NADPH---hemoprotein reductase] <=> N-Hydroxy-L-valine + [Oxidized NADPH---hemoprotein reductase] + H2O [EC 1.14.14.38, 1.14.14.39]. Catalysed by valine N-monooxygenase (CYP79D1_2, K13401); isoleucine N-monooxygenase (CYP79D3_4, K14984).
- N-Hydroxy-L-valine <=> N,N-Dihydroxy-L-valine. Reaction R10032: N-Hydroxy-L-valine + Oxygen + [Reduced NADPH---hemoprotein reductase] <=> N,N-Dihydroxy-L-valine + [Oxidized NADPH---hemoprotein reductase] + H2O [EC 1.14.14.38, 1.14.14.39]. Catalysed by valine N-monooxygenase (CYP79D1_2, K13401); isoleucine N-monooxygenase (CYP79D3_4, K14984).
- N,N-Dihydroxy-L-valine <=> (E)-2-Methylpropanal oxime. Reaction R10033: N,N-Dihydroxy-L-valine <=> (E)-2-Methylpropanal oxime + CO2 + H2O [EC 1.14.14.38, 1.14.14.39]. Catalysed by valine N-monooxygenase (CYP79D1_2, K13401); isoleucine N-monooxygenase (CYP79D3_4, K14984).
- Reaction R10034: (E)-2-Methylpropanal oxime <=> (Z)-2-Methylpropanal oxime [EC 1.14.14.41]. Catalysed by (E)-2-methylbutanal oxime monooxygenase (CYP71E7, K16265).
- (Z)-2-Methylpropanal oxime <=> Acetone cyanohydrin. Reaction R11641: (Z)-2-Methylpropanal oxime <=> Isobutyronitrile + H2O [EC 1.14.14.41]. Catalysed by (E)-2-methylbutanal oxime monooxygenase (CYP71E7, K16265).
- Acetone cyanohydrin <=> Hydrogen cyanide. Reaction R01553: Acetone cyanohydrin <=> Hydrogen cyanide + Acetone [EC 4.1.2.46, 4.1.2.47]. Catalysed by (S)-hydroxynitrile lyase (HNL, K13033); aliphatic (R)-hydroxynitrile lyase (K14577).
- (Z)-2-Methylpropanal oxime <=> Acetone cyanohydrin. Reaction R11642: Isobutyronitrile + [Reduced NADPH---hemoprotein reductase] + Oxygen <=> Acetone cyanohydrin + [Oxidized NADPH---hemoprotein reductase] + H2O [EC 1.14.14.41]. Catalysed by (E)-2-methylbutanal oxime monooxygenase (CYP71E7, K16265).
- 3-Methyl-2-oxobutanoic acid <=> L-Valine. Reaction R01434: L-Valine + H2O + NAD+ <=> 3-Methyl-2-oxobutanoic acid + Ammonia + NADH + H+ [EC 1.4.1.23, 1.4.1.9]. Catalysed by leucine dehydrogenase (K00263); valine dehydrogenase (NAD+) (vdh, K00271).
- 3-Methyl-2-oxobutanoic acid <=> [Dihydrolipoyllysine-residue (2-methylpropanoyl)transferase] S-(2-methylpropanoyl)dihydrolipoyllysine. Reaction R01701: 3-Methyl-2-oxobutanoic acid + Enzyme N6-(lipoyl)lysine <=> [Dihydrolipoyllysine-residue (2-methylpropanoyl)transferase] S-(2-methylpropanoyl)dihydrolipoyllysine + CO2 [EC 1.2.4.4]. Catalysed by 2-oxoisovalerate dehydrogenase E1 component subunit alpha (BCKDHA, bkdA1, K00166); 2-oxoisovalerate dehydrogenase E1 component subunit beta (BCKDHB, bkdA2, K00167); 2-oxoisovalerate dehydrogenase E1 component (bkdA, K11381).
- 2-Oxobutanoate <=> Propanoyl phosphate. Reaction R00993: 2-Oxobutanoate + Orthophosphate + Oxygen <=> Propanoyl phosphate + CO2 + Hydrogen peroxide [EC 1.2.3.-].
- 2-Oxobutanoate <=> Propanoyl-CoA. Reaction R01199: 2 Oxidized ferredoxin + 2-Oxobutanoate + CoA <=> 2 Reduced ferredoxin + Propanoyl-CoA + CO2 + 2 H+ [EC 1.2.7.1]. Catalysed by pyruvate ferredoxin oxidoreductase alpha subunit (porA, K00169); pyruvate ferredoxin oxidoreductase beta subunit (porB, K00170); pyruvate ferredoxin oxidoreductase delta subunit (porD, K00171); pyruvate ferredoxin oxidoreductase gamma subunit (porC, porG, K00172); 2-oxoisovalerate/pyruvate ferredoxin oxidoreductase gamma subunit (vorG, porG, K00189).
- 2-Oxobutanoate <=> Propanoyl-CoA. Reaction R06987: 2-Oxobutanoate + CoA <=> Propanoyl-CoA + Formate [EC 2.3.1.54]. Catalysed by formate C-acetyltransferase (pflD, K00656).
- 2-Oxobutanoate <=> 2-(alpha-Hydroxypropyl)thiamine diphosphate. Reaction R10996: 2-Oxobutanoate + Thiamin diphosphate <=> 2-(alpha-Hydroxypropyl)thiamine diphosphate + CO2 [EC 1.2.4.4]. Catalysed by 2-oxoisovalerate dehydrogenase E1 component subunit alpha (BCKDHA, bkdA1, K00166); 2-oxoisovalerate dehydrogenase E1 component subunit beta (BCKDHB, bkdA2, K00167); 2-oxoisovalerate dehydrogenase E1 component (bkdA, K11381).
- 2-(alpha-Hydroxypropyl)thiamine diphosphate <=> Enzyme N6-(S-propyldihydrolipoyl)lysine. Reaction R10997: 2-(alpha-Hydroxypropyl)thiamine diphosphate + Enzyme N6-(lipoyl)lysine <=> Enzyme N6-(S-propyldihydrolipoyl)lysine + Thiamin diphosphate [EC 1.2.4.4]. Catalysed by 2-oxoisovalerate dehydrogenase E1 component subunit alpha (BCKDHA, bkdA1, K00166); 2-oxoisovalerate dehydrogenase E1 component subunit beta (BCKDHB, bkdA2, K00167); 2-oxoisovalerate dehydrogenase E1 component (bkdA, K11381).
- (S)-3-Methyl-2-oxopentanoic acid <=> L-Isoleucine. Reaction R02196: L-Isoleucine + NAD+ + H2O <=> (S)-3-Methyl-2-oxopentanoic acid + Ammonia + NADH + H+ [EC 1.4.1.9]. Catalysed by leucine dehydrogenase (K00263).
- (S)-3-Methyl-2-oxopentanoic acid <=> [Dihydrolipoyllysine-residue (2-methylpropanoyl)transferase] S-(2-methylbutanoyl)dihydrolipoyllysine. Reaction R04225: (S)-3-Methyl-2-oxopentanoic acid + Enzyme N6-(lipoyl)lysine <=> [Dihydrolipoyllysine-residue (2-methylpropanoyl)transferase] S-(2-methylbutanoyl)dihydrolipoyllysine + CO2 [EC 1.2.4.4]. Catalysed by 2-oxoisovalerate dehydrogenase E1 component subunit alpha (BCKDHA, bkdA1, K00166); 2-oxoisovalerate dehydrogenase E1 component subunit beta (BCKDHB, bkdA2, K00167); 2-oxoisovalerate dehydrogenase E1 component (bkdA, K11381).
- (S)-3-Methyl-2-oxopentanoic acid <=> (S)-2-Methylbutanoyl-CoA. Reaction R08567: (S)-3-Methyl-2-oxopentanoic acid + CoA + 2 Oxidized ferredoxin <=> (S)-2-Methylbutanoyl-CoA + CO2 + 2 Reduced ferredoxin + H+ [EC 1.2.7.7]. Catalysed by 2-oxoisovalerate ferredoxin oxidoreductase alpha subunit (vorA, K00186); 2-oxoisovalerate ferredoxin oxidoreductase beta subunit (vorB, K00187); 2-oxoisovalerate ferredoxin oxidoreductase delta subunit (vorD, K00188); 2-oxoisovalerate/pyruvate ferredoxin oxidoreductase gamma subunit (vorG, porG, K00189).
- (S)-2-Methylbutanoyl-CoA <=> [Dihydrolipoyllysine-residue (2-methylpropanoyl)transferase] S-(2-methylbutanoyl)dihydrolipoyllysine. Reaction R03174: (S)-2-Methylbutanoyl-CoA + Enzyme N6-(dihydrolipoyl)lysine <=> CoA + [Dihydrolipoyllysine-residue (2-methylpropanoyl)transferase] S-(2-methylbutanoyl)dihydrolipoyllysine [EC 2.3.1.168]. Catalysed by 2-oxoisovalerate dehydrogenase E2 component (dihydrolipoyl transacylase) (DBT, bkdB, K09699).
- Reaction R00878: alpha-D-Glucose <=> D-Fructose [EC 5.3.1.5]. Catalysed by xylose isomerase (xylA, K01805).
- D-Fructose <=> D-Fructose 6-phosphate. Reaction R00760: ATP + D-Fructose <=> ADP + D-Fructose 6-phosphate [EC 2.7.1.1, 2.7.1.4]. Catalysed by hexokinase (HK, K00844); fructokinase (scrK, K00847).
- D-Fructose <=> D-Fructose 1-phosphate. Reaction R00866: ATP + D-Fructose <=> ADP + D-Fructose 1-phosphate [EC 2.7.1.3]. Catalysed by ketohexokinase (KHK, K00846); ketohexokinase (khk, K27475).
- D-Fructose 1-phosphate <=> Glycerone phosphate. Reaction R02568: D-Fructose 1-phosphate <=> Glycerone phosphate + D-Glyceraldehyde [EC 4.1.2.13]. Catalysed by fructose 1,6-bisphosphate aldolase/phosphatase (fbp, K01622); fructose-bisphosphate aldolase, class I (ALDO, K01623); fructose-bisphosphate aldolase, class II (FBA, fbaA, K01624); fructose-bisphosphate aldolase, class I (fbaB, K11645); fructose-bisphosphate aldolase / 6-deoxy-5-ketofructose 1-phosphate synthase (K16305); fructose-bisphosphate aldolase / 2-amino-3,7-dideoxy-D-threo-hept-6-ulosonate synthase (K16306).
- D-Fructose 1-phosphate <=> 6-Deoxy-5-ketofructose 1-phosphate. Reaction R10050: Methylglyoxal + D-Fructose 1-phosphate <=> D-Glyceraldehyde + 6-Deoxy-5-ketofructose 1-phosphate [EC 2.2.1.11]. Catalysed by fructose-bisphosphate aldolase / 6-deoxy-5-ketofructose 1-phosphate synthase (K16305).
- D-Fructose 1-phosphate <=> D-Fructose 1,6-bisphosphate. Reaction R13203: ATP + D-Fructose 1-phosphate <=> ADP + D-Fructose 1,6-bisphosphate [EC 2.7.1.56]. Catalysed by 1-phosphofructokinase (fruK, K00882).
- D-Fructose <=> D-Mannose. Reaction R00877: D-Mannose <=> D-Fructose [EC 5.3.1.7]. Enzyme: mannose isomerase.
- D-Mannose <=> D-Mannose 6-phosphate. Reaction R02630: Protein N(pi)-phospho-L-histidine + D-Mannose <=> Protein histidine + D-Mannose 6-phosphate [EC 2.7.1.191]. Catalysed by mannose PTS system EIIA component (manXa, K02793); mannose PTS system EIIAB component (manX, K02794); mannose PTS system EIIC component (manY, K02795); mannose PTS system EIID component (manZ, K02796); mannose PTS system EIIBCA component (manP, K25814).
- D-Fructose <=> D-Fructose 1-phosphate. Reaction R03232: Protein N(pi)-phospho-L-histidine + D-Fructose <=> Protein histidine + D-Fructose 1-phosphate [EC 2.7.1.202]. Catalysed by fructose PTS system EIIA component (fruB, K02768); fructose PTS system EIIB component (fruAb, K02769); fructose PTS system EIIBC or EIIC component (fruA, K02770).
- Reaction R01602: alpha-D-Glucose <=> beta-D-Glucose [EC 5.1.3.3]. Catalysed by aldose 1-epimerase (galM, GALM, K01785).
- beta-D-Glucose <=> beta-D-Glucose 6-phosphate. Reaction R01600: ATP + beta-D-Glucose <=> ADP + beta-D-Glucose 6-phosphate [EC 2.7.1.1, 2.7.1.2]. Catalysed by hexokinase (HK, K00844); glucokinase (glk, K00845); glucokinase (GCK, K12407); glucokinase (glk, K25026).
- beta-D-Glucose <=> beta-D-Glucose 6-phosphate. Reaction R02187: Polyphosphate + beta-D-Glucose <=> Polyphosphate + beta-D-Glucose 6-phosphate [EC 2.7.1.63]. Catalysed by polyphosphate glucokinase (ppgK, K00886).
- beta-D-Glucose <=> beta-D-Glucose 6-phosphate. Reaction R09086: beta-D-Glucose + ADP <=> beta-D-Glucose 6-phosphate + AMP [EC 2.7.1.147]. Catalysed by ADP-dependent phosphofructokinase/glucokinase (pfkC, K00918); ADP-dependent glucokinase (ADPGK, K08074).
- alpha-D-Glucose <=> Dextrin. Reaction R01791: Dextrin + H2O <=> D-Glucose + Dextrin [EC 3.2.1.10, 3.2.1.3]. Catalysed by glucoamylase (SGA1, K01178); oligo-1,6-glucosidase (IMA, malL, K01182); sucrase-isomaltase (SI, K01203); maltase-glucoamylase (MGAM, K12047); glucan 1,4-alpha-glucosidase (susB, K21574).
- alpha-D-Glucose 6-phosphate <=> alpha-D-Glucose. Reaction R01788: alpha-D-Glucose 6-phosphate + H2O <=> alpha-D-Glucose + Orthophosphate [EC 3.1.3.9]. Catalysed by glucose-6-phosphatase (G6PC, K01084).
- alpha-D-Glucose 6-phosphate <=> alpha-D-Glucose. Reaction R02738: Protein N(pi)-phospho-L-histidine + D-Glucose <=> Protein histidine + alpha-D-Glucose 6-phosphate [EC 2.7.1.199]. Catalysed by sugar PTS system EIIA component (crr, K02777); glucose PTS system EIICB or EIICBA component (ptsG, K02779); maltose/glucose PTS system EIICB component (malX, K02791); glucose PTS system EIICBA or EIICB component (ptsG, glcA, K20118).
- (Man)1 (Ser/Thr)1 <=> (GlcNAc)1 (Man)1 (Ser/Thr)1. Reaction R07619: UDP-N-acetyl-D-glucosamine + G13027 <=> UDP + G13026 [EC 2.4.1.-]. Catalysed by beta-1,2-N-acetylglucosaminyltransferase (POMGNT1, K09666).
- (GlcNAc)1 (Man)1 (Ser/Thr)1 <=> (GlcNAc)2 (Man)1 (Ser/Thr)1. Reaction R07621: UDP-N-acetyl-D-glucosamine + G13026 <=> UDP + G13028 [EC 2.4.1.-]. Catalysed by mannosyl alpha-1,6-glycoprotein beta-1,6-N-acetyl-glucosaminyltransferase, isozyme B (MGAT5B, K09661).
- CTP <=> CMP. Reaction R00515: CTP + H2O <=> CMP + Diphosphate [EC 3.6.1.65, 3.6.1.9, 3.6.1.-]. Catalysed by ectonucleotide pyrophosphatase/phosphodiesterase family member 1/3 (ENPP1_3, CD203, K01513); nucleoside triphosphate diphosphatase (mazG, K04765); nucleoside triphosphate pyrophosphatase (yhdE, K06287); (d)CTP diphosphatase (nudG, K08320); putative bifunctional nucleoside triphosphate pyrophosphatase / methyltransferase (ASMTL, K25435).
- CMP <=> Cytosine. Reaction R00510: CMP + H2O <=> Cytosine + D-Ribose 5-phosphate [EC 3.2.2.10]. Catalysed by pyrimidine/purine-5'-nucleotide nucleosidase (ppnN, K06966).
- CMP <=> Cytidine. Reaction R00511: CMP + H2O <=> Cytidine + Orthophosphate [EC 3.1.3.5, 3.1.3.91, 3.1.3.-]. Catalysed by 5'-nucleotidase (K01081); 5'-nucleotidase (nagD, K02566); 5'/3'-nucleotidase (surE, K03787); 2',3'-cyclic-nucleotide 2'-phosphodiesterase / 3'-nucleotidase / 5'-nucleotidase (yfkN, K08693); pyrimidine 5'-nucleotidase (yjjG, K08723); 5'-nucleotidase / UDP-sugar diphosphatase (ushA, K11751); 5'-nucleotidase (NT5E, CD73, K19970); 7-methylguanosine nucleotidase (NT5C3, K24242); pyrimidine 5'-nucleotidase (pynA, K25434).
- Cytidine <=> Uridine. Reaction R01878: Cytidine + H2O <=> Uridine + Ammonia [EC 3.5.4.5]. Catalysed by cytidine deaminase (cdd, CDA, K01489); cytidine deaminase (CDADC1, K28865).
- Uridine <=> Uracil. Reaction R01080: Uridine + H2O <=> Uracil + D-Ribose [EC 3.2.2.3, 3.2.2.8]. Catalysed by uridine nucleosidase (URH1, K01240); pyrimidine-specific ribonucleoside hydrolase (rihA, K01250); ribosylpyrimidine nucleosidase (rihB, K10213); non-specific riboncleoside hydrolase (rihC, K12700); inosine/uridine nucleosidase (inuH, K25589).
- Uracil <=> Cytosine. Reaction R00974: Cytosine + H2O <=> Uracil + Ammonia [EC 3.5.4.1]. Catalysed by cytosine/creatinine deaminase (codA, K01485); cytosine/creatinine deaminase (FCY1, K03365).
- Uracil <=> Barbiturate. Reaction R00976: Uracil + Acceptor + H2O <=> Barbiturate + Reduced acceptor [EC 1.17.99.4]. Enzyme: uracil/thymine dehydrogenase.
- Barbiturate <=> 3-Oxo-3-ureidopropanoate. Reaction R02139: Barbiturate + H2O <=> 3-Oxo-3-ureidopropanoate [EC 3.5.2.1]. Catalysed by barbiturase (bar, K19794).
- 3-Oxo-3-ureidopropanoate <=> Malonate. Reaction R07629: 3-Oxo-3-ureidopropanoate + H2O <=> Malonate + Urea [EC 3.5.1.95]. Catalysed by ureidomalonase (K19795).
- Malonate <=> Malonyl-CoA. Reaction R12300: ATP + Malonate + CoA <=> AMP + Diphosphate + Malonyl-CoA [EC 6.2.1.76, 6.2.1.-]. Catalysed by malonyl-CoA/methylmalonyl-CoA synthetase (ACSF3, K18660).
- Uracil <=> Pseudouridine 5'-phosphate. Reaction R01055: Uracil + D-Ribose 5-phosphate <=> Pseudouridine 5'-phosphate + H2O [EC 4.2.1.70]. Catalysed by pseudouridylate synthase (psuG, K16329); pseudouridylate synthase / pseudouridine kinase (K16330).
- Cytidine <=> Cytosine. Reaction R02137: Cytidine + H2O <=> Cytosine + D-Ribose [EC 3.2.2.8]. Catalysed by pyrimidine-specific ribonucleoside hydrolase (rihA, K01250); ribosylpyrimidine nucleosidase (rihB, K10213); non-specific riboncleoside hydrolase (rihC, K12700).
- Cytidine <=> Cytosine. Reaction R02296: Cytidine + Orthophosphate <=> Cytosine + alpha-D-Ribose 1-phosphate [EC 2.4.2.2]. Catalysed by pyrimidine-nucleoside phosphorylase (pdp, K00756); purine/pyrimidine-nucleoside phosphorylase (ppnP, K09913).
- CMP <=> Cytidine. Reaction R00513: ATP + Cytidine <=> ADP + CMP [EC 2.7.1.213, 2.7.1.48]. Catalysed by uridine kinase (udk, UCK, K00876); cytidine kinase (K21057); nucleoside kinase (K22026).
- CMP <=> Cytidine. Reaction R00516: UTP + Cytidine <=> UDP + CMP. Catalysed by uridine kinase (udk, UCK, K00876).
- CMP <=> Cytidine. Reaction R00517: GTP + Cytidine <=> GDP + CMP [EC 2.7.1.48]. Catalysed by uridine kinase (udk, UCK, K00876).
- CMP <=> Cytidine. Reaction R01548: dATP + Cytidine <=> dADP + CMP. Catalysed by uridine kinase (udk, UCK, K00876).
- CMP <=> Cytidine. Reaction R02091: dGTP + Cytidine <=> dGDP + CMP. Catalysed by uridine kinase (udk, UCK, K00876).
- CMP <=> Cytidine. Reaction R02371: dCTP + Cytidine <=> dCDP + CMP. Catalysed by uridine kinase (udk, UCK, K00876).
- CMP <=> Cytidine. Reaction R02372: dUTP + Cytidine <=> dUDP + CMP. Catalysed by uridine kinase (udk, UCK, K00876).
- CTP <=> CDP. Reaction R00569: CTP + H2O <=> CDP + Orthophosphate [EC 3.6.1.5]. Catalysed by apyrase (ENTPD1_3_8, CD39, K01510); apyrase (APY, K14641); Golgi apyrase (YND1, K14642).
- CDP <=> CMP. Reaction R00512: ATP + CMP <=> ADP + CDP [EC 2.7.4.14, 2.7.4.25]. Catalysed by CMP/dCMP kinase (cmk, K00945); pantoate ligase / CMP/dCMP kinase (panC-cmk, K13799); UMP-CMP kinase (CMPK1, UMPK, K13800); UMP-CMP kinase 2, mitochondrial (CMPK2, K13809).
- CDP <=> CMP. Reaction R00514: CDP + H2O <=> CMP + Orthophosphate [EC 3.6.1.5]. Catalysed by apyrase (ENTPD1_3_8, CD39, K01510); apyrase (APY, K14641); Golgi apyrase (YND1, K14642).
- CTP <=> dCTP. Reaction R02022: dCTP + Thioredoxin disulfide + H2O <=> CTP + Thioredoxin [EC 1.17.4.2]. Catalysed by ribonucleotide reductase, class II (nrdJ, K00524); ribonucleoside-triphosphate reductase (thioredoxin) (rtpR, K00527).
- dCTP <=> dCMP. Reaction R01668: dCTP + H2O <=> dCMP + Diphosphate [EC 3.6.1.12, 3.6.1.65]. Catalysed by (d)CTP diphosphatase (nudG, K08320); dCTP diphosphatase (DCTPP1, K16904).
- dCTP <=> dUTP. Reaction R02325: dCTP + H2O <=> dUTP + Ammonia [EC 3.5.4.13]. Catalysed by dCTP deaminase (dcd, K01494).
- dUTP <=> UTP. Reaction R02023: dUTP + Thioredoxin disulfide + H2O <=> UTP + Thioredoxin [EC 1.17.4.2]. Catalysed by ribonucleotide reductase, class II (nrdJ, K00524); ribonucleoside-triphosphate reductase (thioredoxin) (rtpR, K00527).
- UTP <=> UDP. Reaction R00159: UTP + H2O <=> UDP + Orthophosphate [EC 3.6.1.39, 3.6.1.5]. Catalysed by apyrase (ENTPD1_3_8, CD39, K01510); apyrase (APY, K14641); Golgi apyrase (YND1, K14642).
- dUTP <=> dUDP. Reaction R02330: dUTP + H2O <=> dUDP + Orthophosphate [EC 3.6.1.39]. Enzyme: thymidine-triphosphatase.
- dUDP <=> dUMP. Reaction R02098: ATP + dUMP <=> ADP + dUDP [EC 2.7.4.4, 2.7.4.9]. Catalysed by dTMP kinase (tmk, DTYMK, K00943).
- dUMP <=> dCMP. Reaction R01663: dCMP + H2O <=> dUMP + Ammonia [EC 3.5.4.12]. Catalysed by dCMP deaminase (comEB, K01493).
- dUTP <=> UTP. Reaction R11635: UTP + Formate <=> dUTP + CO2 + H2O [EC 1.1.98.6]. Catalysed by ribonucleoside-triphosphate reductase (formate) (nrdD, K21636).
- dCTP <=> dUMP. Reaction R07307: dCTP + 2 H2O <=> dUMP + Diphosphate + Ammonia [EC 3.5.4.30]. Catalysed by dCTP deaminase (dUMP-forming) (dcd, K09887).
- CTP <=> dCTP. Reaction R11636: CTP + Formate <=> dCTP + CO2 + H2O [EC 1.1.98.6]. Catalysed by ribonucleoside-triphosphate reductase (formate) (nrdD, K21636).
- L-Lysine <=> L-2-Aminoadipate 6-semialdehyde. Reaction R00446: L-Lysine + NAD+ + H2O <=> L-2-Aminoadipate 6-semialdehyde + NADH + Ammonia + H+ [EC 1.4.1.18]. Catalysed by lysine 6-dehydrogenase (lysDH, K19064).
- L-Lysine <=> 6-Amino-2-oxohexanoate. Reaction R00447: L-Lysine + Oxygen + H2O <=> 6-Amino-2-oxohexanoate + Ammonia + Hydrogen peroxide [EC 1.4.3.14]. Enzyme: L-lysine oxidase.
- L-Lysine <=> N6-Acetyl-L-lysine. Reaction R00454: L-Lysine + Acetyl-CoA <=> N6-Acetyl-L-lysine + CoA [EC 2.3.1.306]. Catalysed by acetyl-CoA:lysine N6-acetyltransferase (LYC1, K18854).
- N6-Acetyl-L-lysine <=> 6-Acetamido-2-oxohexanoate. Reaction R04029: N6-Acetyl-L-lysine + 2-Oxoglutarate <=> 6-Acetamido-2-oxohexanoate + L-Glutamate [EC 2.6.1.65]. Enzyme: N6-acetyl-beta-lysine transaminase.
- 6-Acetamido-2-oxohexanoate <=> 6-Amino-2-oxohexanoate. Reaction R04174: 6-Acetamido-2-oxohexanoate + H2O <=> Acetate + 6-Amino-2-oxohexanoate [EC 3.5.1.17]. Enzyme: acyl-lysine deacylase.
- L-Lysine <=> N6-Acetyl-L-lysine. Reaction R00458: N6-Acetyl-L-lysine + H2O <=> Acetate + L-Lysine [EC 3.5.1.17]. Enzyme: acyl-lysine deacylase.
- Reaction R00461: L-Lysine <=> (3S)-3,6-Diaminohexanoate [EC 5.4.3.2]. Catalysed by lysine 2,3-aminomutase (kamA, K01843).
- Reaction R03275: (3S)-3,6-Diaminohexanoate <=> (3S,5S)-3,5-Diaminohexanoate [EC 5.4.3.3]. Catalysed by beta-lysine 5,6-aminomutase alpha subunit (kamD, K01844); beta-lysine 5,6-aminomutase beta subunit (kamE, K18011).
- (3S,5S)-3,5-Diaminohexanoate <=> (S)-5-Amino-3-oxohexanoic acid. Reaction R03349: (3S,5S)-3,5-Diaminohexanoate + H2O + NAD+ <=> (S)-5-Amino-3-oxohexanoic acid + Ammonia + NADH + H+ [EC 1.4.1.11]. Catalysed by L-erythro-3,5-diaminohexanoate dehydrogenase (kdd, K18012).
- (S)-5-Amino-3-oxohexanoic acid <=> L-3-Aminobutyryl-CoA. Reaction R10564: (S)-5-Amino-3-oxohexanoic acid + Acetyl-CoA <=> L-3-Aminobutyryl-CoA + Acetoacetate [EC 2.3.1.247]. Catalysed by 3-keto-5-aminohexanoate cleavage enzyme (kce, K18013).
- L-3-Aminobutyryl-CoA <=> Crotonoyl-CoA. Reaction R03030: L-3-Aminobutyryl-CoA <=> Crotonoyl-CoA + Ammonia [EC 4.3.1.14]. Catalysed by 3-aminobutyryl-CoA ammonia-lyase (kal, K18014).
- L-Lysine + Biotin <=> Biocytin. Reaction R01077: Biocytin + H2O <=> Biotin + L-Lysine [EC 3.5.1.12]. Catalysed by biotinidase (BTD, K01435).
- L-Lysine <=> N6-Acetyl-L-lysine. Reaction R01620: Acetyl phosphate + L-Lysine <=> Orthophosphate + N6-Acetyl-L-lysine [EC 2.3.1.32]. Catalysed by acetyl-CoA:lysine N6-acetyltransferase (LYC1, K18854).
- Reaction R10010: L-Lysine <=> (2R,3R)-3-Methylornithine [EC 5.4.99.58]. Catalysed by methylornithine synthase (pylB, K16180).
- (2R,3R)-3-Methylornithine <=> (2R,3R)-3-Methylornithinyl-N6-lysine. Reaction R10011: L-Lysine + (2R,3R)-3-Methylornithine + ATP <=> (2R,3R)-3-Methylornithinyl-N6-lysine + Products of ATP breakdown [EC 6.3.2.59, 6.3.2.-]. Catalysed by 3-methylornithine--L-lysine ligase (pylC, K16181).
- (2R,3R)-3-Methylornithinyl-N6-lysine <=> (2R,3R)-3-Methylglutamyl-5-semialdehyde-N6-lysine. Reaction R10012: (2R,3R)-3-Methylornithinyl-N6-lysine + NAD+ + H2O <=> (2R,3R)-3-Methylglutamyl-5-semialdehyde-N6-lysine + Ammonia + NADH + H+ [EC 1.4.1.-]. Catalysed by 3-methylornithyl-N6-L-lysine dehydrogenase (pylD, K16182).
- (2R,3R)-3-Methylglutamyl-5-semialdehyde-N6-lysine <=> L-Pyrrolysine. Reaction R10013: (2R,3R)-3-Methylglutamyl-5-semialdehyde-N6-lysine <=> L-Pyrrolysine + H2O. Non-enzymatic.
- Reaction R02825: 5-Aminopentanoate <=> D-Proline [EC 1.21.4.1, 1.4.1.12]. Catalysed by D-proline reductase (dithiol) PrdA (prdA, K10793); D-proline reductase (dithiol) PrdB (prdB, K10794); 2,4-diaminopentanoate dehydrogenase (ord, K21672).
- D-Proline <=> 1-Pyrroline-2-carboxylate. Reaction R02894: D-Proline + Oxygen <=> 1-Pyrroline-2-carboxylate + Hydrogen peroxide [EC 1.4.3.3]. Catalysed by D-amino-acid oxidase (DAO, aao, K00273).
- D-Proline <=> 1-Pyrroline-2-carboxylate. Reaction R09496: D-Proline + Acceptor <=> 1-Pyrroline-2-carboxylate + Reduced acceptor [EC 1.5.99.13]. Catalysed by D-proline dehydrogenase (dpd, K17851).
- Glutarate <=> Glutaryl-CoA. Reaction R02402: ATP + Glutarate + CoA <=> ADP + Orthophosphate + Glutaryl-CoA [EC 6.2.1.6]. Enzyme: glutarate---CoA ligase.
- Glutaryl-CoA <=> Glutaconyl-1-CoA. Reaction R05579: Glutaryl-CoA + Acceptor <=> Glutaconyl-1-CoA + Reduced acceptor [EC 1.3.99.32]. Catalysed by glutaryl-CoA dehydrogenase (non-decarboxylating) (acd, K16173).
- Glutaconyl-1-CoA <=> Crotonoyl-CoA. Reaction R03028: Glutaconyl-1-CoA <=> Crotonoyl-CoA + CO2 [EC 1.3.8.6, 7.2.4.5]. Catalysed by glutaconyl-CoA decarboxylase subunit alpha (gcdA, K01615); carboxybiotin decarboxylase (madB, oadB, K20509).
- Glutaconyl-1-CoA <=> 2-Hydroxyglutaryl-CoA. Reaction R03937: Glutaconyl-1-CoA + H2O <=> 2-Hydroxyglutaryl-CoA [EC 4.2.1.-].
- D-Lysine <=> 6-Amino-2-oxohexanoate. Reaction R02851: D-Lysine + 2-Oxo acid <=> 6-Amino-2-oxohexanoate + D-Amino acid [EC 2.6.1.21]. Catalysed by D-alanine transaminase (dat, K00824).
- Reaction R02852: D-Lysine <=> (2R,5S)-2,5-Diaminohexanoate [EC 5.4.3.3]. Catalysed by beta-lysine 5,6-aminomutase alpha subunit (kamD, K01844); beta-lysine 5,6-aminomutase beta subunit (kamE, K18011).
- (2R,5S)-2,5-Diaminohexanoate <=> 2-Amino-5-oxohexanoate. Reaction R04687: (2R,5S)-2,5-Diaminohexanoate + H2O + NAD+ <=> 2-Amino-5-oxohexanoate + Ammonia + NADH + H+ [EC 1.4.1.12]. Catalysed by 2,4-diaminopentanoate dehydrogenase (ord, K21672).
- (2R,5S)-2,5-Diaminohexanoate <=> 2-Amino-5-oxohexanoate. Reaction R04688: (2R,5S)-2,5-Diaminohexanoate + H2O + NADP+ <=> 2-Amino-5-oxohexanoate + Ammonia + NADPH + H+ [EC 1.4.1.12]. Catalysed by 2,4-diaminopentanoate dehydrogenase (ord, K21672).
- D-Lysine <=> Cadaverine. Reaction R12305: D-Lysine <=> Cadaverine + CO2 [EC 4.1.1.116]. Catalysed by D-ornithine/D-lysine decarboxylase (dokD, K23385).
- Cadaverine <=> 5-Aminopentanal. Reaction R06740: Cadaverine + H2O + Oxygen <=> 5-Aminopentanal + Ammonia + Hydrogen peroxide [EC 1.4.3.21]. Catalysed by primary-amine oxidase (AOC3, AOC2, K00276).
- Reaction R06741: 5-Aminopentanal <=> Piperideine.
- Piperideine <=> Pelletierine. Reaction R05129: Piperideine + Acetoacetyl-CoA + H2O <=> Pelletierine + CoA + CO2.
- Pelletierine <=> L-(+)-Anaferine. Reaction R05130: Piperideine + Pelletierine <=> L-(+)-Anaferine.
- L-Pipecolate <=> Delta1-Piperideine-2-carboxylate. Reaction R02201: L-Pipecolate + NAD+ <=> Delta1-Piperideine-2-carboxylate + NADH + H+ [EC 1.5.1.1]. Catalysed by 1-piperideine-2-carboxylate/1-pyrroline-2-carboxylate reductase [NAD(P)H] (lhpI, K19743).
- (S)-2,3,4,5-Tetrahydropyridine-2-carboxylate <=> L-Pipecolate. Reaction R02204: L-Pipecolate + Oxygen <=> (S)-2,3,4,5-Tetrahydropyridine-2-carboxylate + Hydrogen peroxide [EC 1.5.3.7]. Catalysed by sarcosine oxidase / L-pipecolate oxidase (PIPOX, K00306).
- (S)-2,3,4,5-Tetrahydropyridine-2-carboxylate <=> L-Pipecolate. Reaction R02205: L-Pipecolate + FAD <=> FADH2 + (S)-2,3,4,5-Tetrahydropyridine-2-carboxylate [EC 1.5.99.3]. Enzyme: L-pipecolate dehydrogenase.
- L-Histidine <=> N(pi)-Methyl-L-histidine. Reaction R01159: L-Histidine + S-Adenosyl-L-methionine <=> N(pi)-Methyl-L-histidine + S-Adenosyl-L-homocysteine [EC 2.1.1.-].
- L-Histidine <=> Imidazol-5-yl-pyruvate. Reaction R01161: L-Histidine + 2-Oxoglutarate <=> Imidazol-5-yl-pyruvate + L-Glutamate [EC 2.6.1.38]. Enzyme: histidine transaminase.
- Imidazol-5-yl-pyruvate <=> Imidazole lactate. Reaction R04876: Imidazol-5-yl-pyruvate + NADH + H+ <=> Imidazole lactate + NAD+.
- Reaction R00589: L-Serine <=> D-Serine [EC 5.1.1.10, 5.1.1.18]. Catalysed by serine racemase (SRR, K12235); amino-acid racemase (racX, ygeA, K25316); amino-acid racemase (alr, bsrV, K25317).
- D-Serine <=> Pyruvate. Reaction R00221: D-Serine <=> Pyruvate + Ammonia [EC 4.3.1.18]. Catalysed by D-serine dehydratase (dsdA, K01753); D-serine ammonia-lyase (DSD1, K20498).
- D-Serine <=> D-Lombricine. Reaction R02854: D-Serine + Amino acid(Arg-) <=> D-Lombricine + Ornithine.
- D-Lombricine <=> N-Phospho-D-lombricine. Reaction R03691: ATP + D-Lombricine <=> ADP + N-Phospho-D-lombricine [EC 2.7.3.5]. Catalysed by lombricine kinase (LK, K25364).
- L-Serine <=> Dehydroalanine. Reaction R00590: L-Serine <=> Dehydroalanine + H2O [EC 4.3.1.17]. Catalysed by L-serine dehydratase (sdaA, sdaB, K01752); L-serine/L-threonine ammonia-lyase (SDS, SDH, K17989).
- Dehydroalanine <=> L-Cysteate. Reaction R08699: Dehydroalanine + 3'-Phosphoadenylyl sulfate <=> L-Cysteate + Adenosine 3',5'-bisphosphate.
- L-Serine <=> L-Cysteine. Reaction R00891: L-Serine + Hydrogen sulfide <=> L-Cysteine + H2O [EC 4.2.1.22]. Catalysed by cystathionine beta-synthase (CBS, K01697); cysteine synthase / O-phosphoserine sulfhydrylase / cystathionine beta-synthase (cysO, K10150).
- L-Serine <=> 5,10-Methylenetetrahydromethanopterin. Reaction R09099: L-Serine + 5,6,7,8-Tetrahydromethanopterin <=> 5,10-Methylenetetrahydromethanopterin + Glycine + H2O [EC 2.1.2.1]. Catalysed by glycine hydroxymethyltransferase (glyA, SHMT, K00600).
- D-Glycerate <=> 3-Phospho-D-glycerate. Reaction R01511: 3-Phospho-D-glycerate + H2O <=> D-Glycerate + Orthophosphate [EC 3.1.3.38]. Enzyme: 3-phosphoglycerate phosphatase.
- D-Glycerate <=> 2-Hydroxy-3-oxopropanoate. Reaction R01745: D-Glycerate + NAD+ <=> 2-Hydroxy-3-oxopropanoate + NADH + H+ [EC 1.1.1.60]. Catalysed by 2-hydroxy-3-oxopropionate reductase (garR, glxR, K00042).
- D-Glycerate <=> 2-Hydroxy-3-oxopropanoate. Reaction R01747: D-Glycerate + NADP+ <=> 2-Hydroxy-3-oxopropanoate + NADPH + H+ [EC 1.1.1.60]. Catalysed by 2-hydroxy-3-oxopropionate reductase (garR, glxR, K00042).
- D-Glycerate <=> 2-Hydroxy-3-oxosuccinate. Reaction R01749: D-Glycerate + NAD+ + CO2 <=> 2-Hydroxy-3-oxosuccinate + NADH + H+ [EC 1.1.1.92]. Enzyme: oxaloglycolate reductase (decarboxylating).
